RGL2: innate immunity interactions
Curated in InnateDB. Organism: Homo sapiens.

- RAP1B physically interacts with RGL2 (physical interaction). two hybrid, PMID 8939933; pull down, PMID 8939933; two hybrid, PMID 21988832
- RGL2 physically interacts with HRAS (physical interaction). two hybrid, PMID 8939933; two hybrid, PMID 20936779; pull down, PMID 8939933; two hybrid, PMID 15031288
- RGL2 physically interacts with RAC1 (physical interaction). two hybrid, PMID 8939933
- RGL2 physically interacts with RALA (physical interaction). two hybrid, PMID 8939933
- RRAS physically interacts with RGL2 (physical interaction). two hybrid, PMID 8939933
- RRAS2 physically interacts with RGL2 (physical interaction). two hybrid, PMID 8939933